Pathway: CTP biosynthesis via salvage pathway
Organism: Limosilactobacillus reuteri subsp. reuteri (strain JCM 1112) (Lactobacillus reuteri)

Class: Pyrimidine metabolism

Sub-pathway: CTP from cytidine
Step 1 of 3: Uridine kinase, gene udk (LAR_1148), UniProt B2G882, EC 2.7.1.48
  uridine + ATP = UMP + ADP + H(+) [RHEA:16825]
  cytidine + ATP = CMP + ADP + H(+) [RHEA:24674]
  Location: Cytoplasm
  Evidence for the pathway: by sequence model
